Curated chemical-gene interactions, Comparative Toxicogenomics Database
Organism: Rattus norvegicus

Effects on cell and tissue processes:
- the compound results in decreased cell population proliferation, in Neuroglia, Cell Line, Tumor (PMID 21866909)

Compound: oleyl 2-acetamido-2-deoxy-1-thioglucopyranoside (MeSH C568521)
